Reassignment of the cascade enzymes in the 4-HPA degradation pathway in A
Discovery and biochemical characterization of enzymes completing the 4-hydroxyphenylacetate pathway in Acinetobacter baumannii TH. Wachirawit Chinantuya, et al. J Biol Chem. 2025 Dec;301(12). PMC12718150, F8

Reassignment of the cascade enzymes in the 4-HPA degradation pathway in A. baumannii TH, which highlights five putative enzymes, including CHMSD, CHMI, OPETD, HHDDI, and OHEDH, located in the middle of the pathway. CHMSD can compensate for the function of SSADH. The effective decarboxylation activity requires a binary complex of OPETD and HHDDI. Without CHMI, the decarboxylation can proceed, however, the presence of CHMI can accelerate the decarboxylation process by generating a tri-acid isomeric form readily for decarboxylation

Possible Homo sapiens genes, matched automatically to the figure's text: PACC1, CNMD, WARS1, CALR, TRIM21, ALDH5A1
